Regulon: ComA regulon
Species: Bacillus amyloliquefaciens FZB42
Database: RegPrecise 3
Biological process: Competence
Effector: ComP, sensor histidine kinase (ComX)
Regulator family: LuxR
Regulator locus tag: RBAM_028760
Regulog: ComA - Bacillales
Regulator type: Transcription factor
Regulation mode: activator
Size: 8 genes in 4 operons
Method: comparative genomics reconstruction; positions are relative to the first gene's start codon

Regulated operons:
- rapA-phrA. Site: TTGCGGATATCCGAAA-(8)-TTGCGG at -112 (score 7.3). Genes: rapA (RBAM_012450): Response regulator aspartate phosphatase; phrA (RBAM_012460): Secreted inhibitor of the activity of phosphatase RapA.
- rapC-phrC. Site: TTGCGCTCTGCCGAAA-(15)-TTTCGG at -103 (score 7.1). Genes: rapC (RBAM_004010): Response regulator aspartate phosphatase; phrC (RBAM_004020): Secreted regulator of the activity of phosphatase RapC and competence and sporulation stimulating factor (CSF).
- degQ. Site: TTGCGGTGTCACGCAG-(17)-TTTCGG at -146 (score 8.1). Genes: degQ (RBAM_028800): Degradation enzyme regulation protein DegQ.
- srfAC-srfAB-comS. Site: TTTCGGTGTGCCGCAT-(17)-TTTCGG at -337 (score 9). Genes: srfAC (RBAM_003650): Surfactin synthetase subunit 1; srfAB (RBAM_003660): Surfactin synthetase subunit 2; comS (RBAM_003670): Competence protein S.
